L-lysine biosynthesis via DAP pathway in Brucella abortus biovar 1 (strain 9-941)

Class: Amino-acid biosynthesis

Sub-pathway: (S)-tetrahydrodipicolinate from L-aspartate
Step 3 of 4: 4-hydroxy-tetrahydrodipicolinate synthase, gene dapA (BruAb1_0663), UniProt Q57E96, EC 4.3.3.7
  L-aspartate 4-semialdehyde + pyruvate = (2S,4S)-4-hydroxy-2,3,4,5-tetrahydrodipicolinate + H2O + H(+) [RHEA:34171]
  Location: Cytoplasm
  Evidence for the pathway: by sequence model
Step 4 of 4: 4-hydroxy-tetrahydrodipicolinate reductase, gene dapB (BruAb2_0991), UniProt Q576R4, EC 1.17.1.8
  (S)-2,3,4,5-tetrahydrodipicolinate + NAD(+) + H2O = (2S,4S)-4-hydroxy-2,3,4,5-tetrahydrodipicolinate + NADH + H(+) [RHEA:35323]
  (S)-2,3,4,5-tetrahydrodipicolinate + NADP(+) + H2O = (2S,4S)-4-hydroxy-2,3,4,5-tetrahydrodipicolinate + NADPH + H(+) [RHEA:35331]
  Location: Cytoplasm
  Evidence for the pathway: by sequence model

Sub-pathway: LL-2,6-diaminopimelate from (S)-tetrahydrodipicolinate (succinylase route)
Step 1 of 3: 2,3,4,5-tetrahydropyridine-2,6-dicarboxylate N-succinyltransferase, gene dapD (BruAb2_0968), UniProt Q576T5, EC 2.3.1.117
  (S)-2,3,4,5-tetrahydrodipicolinate + succinyl-CoA + H2O = (S)-2-succinylamino-6-oxoheptanedioate + CoA [RHEA:17325]
  Location: Cytoplasm
  Evidence for the pathway: by sequence model
Step 3 of 3: Succinyl-diaminopimelate desuccinylase, gene dapE (BruAb2_0971), UniProt Q576T3, EC 3.5.1.18
  N-succinyl-(2S,6S)-2,6-diaminopimelate + H2O = (2S,6S)-2,6-diaminopimelate + succinate [RHEA:22608]
  Cofactors: Zn(2+), Co(2+)
  Function: Catalyzes the hydrolysis of N-succinyl-L,L-diaminopimelic acid (SDAP), forming succinate and LL-2,6-diaminopimelate (DAP), an intermediate involved in the bacterial biosynthesis of lysine and meso-diaminopimelic acid, an essential component of bacterial cell walls.
  Evidence for the pathway: by sequence model

Sub-pathway: DL-2,6-diaminopimelate from LL-2,6-diaminopimelate
Step 1 of 1: Diaminopimelate epimerase, gene dapF (BruAb1_1908), UniProt Q57AW6, EC 5.1.1.7
  (2S,6S)-2,6-diaminopimelate = meso-2,6-diaminopimelate [RHEA:15393]
  Location: Cytoplasm
  Function: Catalyzes the stereoinversion of LL-2,6-diaminopimelate (L,L-DAP) to meso-diaminopimelate (meso-DAP), a precursor of L-lysine and an essential component of the bacterial peptidoglycan.
  Evidence for the pathway: by sequence model
